Organism: Homo sapiens
Assembly: Heterotetramer

Components:
1. RBX1 (E3 ubiquitin-protein ligase RBX1, UniProt P62877), 1 copy
2. SKP1 (S-phase kinase-associated protein 1, UniProt P63208), 1 copy
3. CUL1 (Cullin-1, UniProt Q13616), 1 copy
4. FBXL12 (F-box/LRR-repeat protein 12, UniProt Q9NXK8), 1 copy

EC: 2.3.2.27
PDB structures: 1LDJ
Evidence: biological system reconstruction evidence based on paralogy evidence used in manual assertion (ECO:0005546)
References: PMID 23707388, PMID 27215384, PMID 33234069, PMID 11961546, PMID 15520277, PMID 34445249

Complex: SCF E3 ubiquitin ligase complex, FBXL12 variant
Complex Portal accession: CPX-2658
Also called: CRL1-FBXL12 complex; SCF-FBXL12 complex

E3 ubiquitin ligase which catalyzes the transfer of ubiquitin from an E2 enzyme to a substrate bound to a substrate receptor by promoting the formation of an isopeptide bond between the Ub carboxy-terminus and specific lysine side chains on the substrate. SCF-FBXL12 assembles atypical ubiquitin chains containing both Lys-48 and Lys-63 linkages. SCF-FBXL12 target proteins include calmodulin kinase I (Q14012), degradation of which triggers G1 arrest by preventing CAMKI-mediated phosphorylation of CDKN1B/p27kip (P46527) and assembly of the G1 phase kinase, Cyclin D1-CDK4 complex (CPX-2010). The complex ubiquitinates CDKN1A/p21 (P38936) which stabilizes this protein.

Properties: The cullin protein (CUL1) acts as an assembly factor that provides a scaffold for assembly of a RING box-domain protein (RBX1), the adaptor protein (SKP1) and a substrate receptor. CUL1 consists of an N-terminal helical region that adopts a long stalk-like structure and binds the SKP1-F box protein, and a C-terminal globular domain that binds RBX1. CUL1 binds the SKP1-F box protein complex through the N-terminal portion of its first cullin repeat interacting with both SKP1 and the F-box motif

Gene Ontology: SCF ubiquitin ligase complex (GO:0019005); SCF-dependent proteasomal ubiquitin-dependent protein catabolic process (GO:0031146); ubiquitin binding (GO:0043130); ubiquitin protein ligase activity (GO:0061630); regulation of cell cycle (GO:0051726)